Enzyme: tRNA (cytidine56-2'-O)-methyltransferase
EC 2.1.1.206
Class: Transferases > Transferring one-carbon groups > Methyltransferases
Systematic name: S-adenosyl-L-methionine:tRNA (cytidine56-2'-O)-methyltransferase
Also called: aTrm56; tRNA ribose 2'-O-methyltransferase aTrm56; PAB1040 (gene name)

[Reaction]
- S-adenosyl-L-methionine + cytidine56 in tRNA = S-adenosyl-L-homocysteine + 2'-O-methylcytidine56 in tRNA

[Substrates]
- S-adenosyl-L-methionine; cytidine56 in tRNA

[Products]
- S-adenosyl-L-homocysteine; 2'-O-methylcytidine56 in tRNA

[Comment]
- The archaeal enzyme specifically catalyses the S-adenosyl-L-methionine dependent 2'-O-ribose methylation of cytidine at position 56 in tRNA transcripts.

[Orthologs]
- tRNA (cytidine56-2'-O)-methyltransferase (atrm56, K07254)

[History]
- EC 2.1.1.206 created 2011

[References]
- Renalier MH et al. The Cm56 tRNA modification in archaea is catalyzed either by a specific 2'-O-methylase, or a C/D sRNP. RNA 11:1051-63 (2005) PMID:15987815
- Kuratani M et al. Crystal structure and mutational study of a unique SpoU family archaeal methylase that forms 2'-O-methylcytidine at position 56 of tRNA. J Mol Biol 375:1064-75 (2008) PMID:18068186
